A KEGG ortholog group

Pathways:
Ribosome biogenesis in eukaryotes (map03008)

Diseases:
Shwachman-Diamond syndrome (H00439)

Functional classification:
KEGG Orthology (KO) > Brite Hierarchies > Protein families: genetic information processing > Ribosome biogenesis
Ribosome biogenesis > Eukaryotic type > Pre-60S particles > GTPases

Name of this ortholog: ribosome assembly protein 1
KEGG ortholog K14536
Symbol: RIA1
EC: 3.6.5.-

Genes in model organisms:
Homo sapiens (human): EFL1
Mus musculus (house mouse): Efl1
Drosophila melanogaster (fruit fly): CG33158
Caenorhabditis elegans (nematode): K10C3.5
Saccharomyces cerevisiae (budding yeast): RIA1
Arabidopsis thaliana (thale cress): AT3G22980
Rattus norvegicus (rat): Efl1
Danio rerio (zebrafish): efl1
Schizosaccharomyces pombe (fission yeast): ria1
Oryza sativa japonica (Japanese rice): 4329604, 4333588

Cross-references:
COG: COG0480

References:
Becam AM et al. Ria1p (Ynl163c), a protein similar to elongation factors 2, is involved in the biogenesis of the 60S subunit of the ribosome in Saccharomyces cerevisiae. Mol Genet Genomics 266:454-62 (2001) doi:10.1007/s004380100548
